MNXR154857: Beta-carotene, NADH:oxygen 3-oxidoreductase (zeaxanthin forming)

Reaction: 2 NADH + all-trans-beta-carotene + 2 H(+) + 2 O2 = all-trans-zeaxanthin + 2 NAD(+) + 2 H2O
Mass and charge balanced.
Compounds:
- NADH (MNXM10; chebi:57945), C21H27N7O14P2, charge -2, SMILES NC(=O)C1=CN([C@@H]2O[C@H](COP(=O)([O-])OP(=O)([O-])OC[C@H]3O[C@@H](N4C=NC5=C4N=CN=C5N)[C@H](O)[C@@H]3O)[C@@H](O)[C@H]2O)C=CC1
- all-trans-beta-carotene (MNXM1108250; chebi:17579), C40H56, charge 0, SMILES CC1=C(/C=C/C(C)=C/C=C/C(C)=C/C=C/C=C(C)/C=C/C=C(C)/C=C/C2=C(C)CCCC2(C)C)C(C)(C)CCC1
- H(+) (MNXM1; mnx:PROTON), H, charge 1, SMILES [H+]
- O2 (MNXM735438; chebi:15379), O2, charge 0, SMILES O=O
- all-trans-zeaxanthin (MNXM1364630; chebi:27547), C40H56O2, charge 0, SMILES CC1=C(/C=C/C(C)=C/C=C/C(C)=C/C=C/C=C(C)/C=C/C=C(C)/C=C/C2=C(C)C[C@@H](O)CC2(C)C)C(C)(C)C[C@H](O)C1
- NAD(+) (MNXM8; chebi:57540), C21H26N7O14P2, charge -1, SMILES NC(=O)C1=CC=C[N+]([C@@H]2O[C@H](COP(=O)([O-])OP(=O)([O-])OC[C@H]3O[C@@H](N4C=NC5=C4N=CN=C5N)[C@H](O)[C@@H]3O)[C@@H](O)[C@H]2O)=C1
- H2O (WATER; mnx:WATER), H2O, charge 0, SMILES [H]O[H]
EC numbers: 1.14.13.129 (Transferred entry: 1.14.15.24)

The same reaction in each source database:
- BiGG BCAROXR_h (Beta-carotene, NADH:oxygen 3-oxidoreductase (zeaxanthin forming)): 2 H2O H2O + 2 Nicotinamide adenine dinucleotide + Zeaxanthin = Beta-Carotene + 2 H+ + 2 Nicotinamide adenine dinucleotide - reduced + 2 O2 O2
- ModelSEED rxn16595 (beta-carotene,NADH:oxygen oxidoreductase (3,3'-hydroxylating); CrtZ; R09747; beta-carotene 3,3'-monooxygenase; beta-carotene 3-hydroxylase; beta-carotene,NADH:oxygen 3-oxidoreductase): 2 NADH + 2 O2 + 2 H+ + beta-Carotene = 2 H2O + 2 NAD + Zeaxanthin
- ModelSEED rxn28804 (RXN1F-152.d; CrtZ; beta-carotene 3,3'-monooxygenase; beta-carotene 3-hydroxylase; beta-carotene,NADH:oxygen 3-oxidoreductase; beta-carotene,NADH:oxygen oxidoreductase (3,3'-hydroxylating)): 2 NADH + 2 O2 + 2 H+ + beta-Carotene = 2 H2O + 2 NAD + Zeaxanthin
